MNXR116168: PYRAZIN-RXN.c

Reaction: pyrazinamide (MNXM12817) + H2O (WATER) = pyrazine-2-carboxylate (MNXM12818) + NH4(+) (MNXM729302)
Mass and charge balanced.
Compounds:
- pyrazinamide (MNXM12817; chebi:45285), C5H5N3O, charge 0, SMILES NC(=O)C1=CN=CC=N1
- H2O (WATER; mnx:WATER), H2O, charge 0, SMILES [H]O[H]
- pyrazine-2-carboxylate (MNXM12818; chebi:71266), C5H3N2O2, charge -1, SMILES O=C([O-])C1=NC=CN=C1
- NH4(+) (MNXM729302; chebi:28938), H4N, charge 1, SMILES [H][N+]([H])([H])[H]
EC numbers: 3.5.1.-; 3.5.1.4 (amidase)

The same reaction in each source database:
- MetaCyc PYRAZIN-RXN: pyrazinamide + H2O => ammonium + pyrazine-2-carboxylate
- Rhea 35063: pyrazinamide + H2O = pyrazine-2-carboxylate + NH4(+)
- ModelSEED rxn20640 (PYRAZIN-RXN.c): H2O + Pyrazinamide = NH3 + Pyrazinoic acid
- ModelSEED rxn41257: H2O + Pyrazinamide = NH4+ + Pyrazinoic acid
